Biotin biosynthesis in Glaesserella parasuis serovar 5 (strain SH0165) (Haemophilus parasuis)

Class: Cofactor biosynthesis

Member: Putative 8-amino-7-oxononanoate synthase, gene bioF (HAPS_1561), UniProt B8F713, EC 2.3.1.47
  6-carboxyhexanoyl-[ACP] + L-alanine + H(+) = (8S)-8-amino-7-oxononanoate + holo-[ACP] + CO2 [RHEA:42288]
  Cofactors: pyridoxal 5'-phosphate
  Function: Catalyzes the decarboxylative condensation of pimeloyl-[acyl-carrier protein] and L-alanine to produce 8-amino-7-oxononanoate (AON), [acyl-carrier protein], and carbon dioxide.

Sub-pathway: biotin from 7,8-diaminononanoate
Step 2 of 2: Biotin synthase, gene bioB (HAPS_1289), UniProt B8F6C9, EC 2.8.1.6
  (4R,5S)-dethiobiotin + (sulfur carrier)-SH + 2 reduced [2Fe-2S]-[ferredoxin] + 2 S-adenosyl-L-methionine = (sulfur carrier)-H + biotin + 2 5'-deoxyadenosine + 2 L-methionine + 2 oxidized [2Fe-2S]-[ferredoxin] [RHEA:22060]
  Cofactors: [4Fe-4S] cluster, [2Fe-2S] cluster
  Function: Catalyzes the conversion of dethiobiotin (DTB) to biotin by the insertion of a sulfur atom into dethiobiotin via a radical-based mechanism.
  Evidence for the pathway: by sequence model
